MNXR105593: Amino Acid-Polyamine-Organocation (APC)

Reaction: L-proline (MNXM114) [side 1] + L-valine (MNXM199) [side 2] = L-proline (MNXM114) [side 2] + L-valine (MNXM199) [side 1]
Mass and charge balanced. Transport between compartments.
Compounds:
- L-proline (MNXM114; chebi:60039), C5H9NO2, charge 0, SMILES O=C([O-])[C@@H]1CCC[NH2+]1
- L-valine (MNXM199; chebi:57762), C5H11NO2, charge 0, SMILES CC(C)[C@H]([NH3+])C(=O)[O-]
EC numbers: 2.A.3.8.1

The same reaction in each source database:
- BiGG r1649 (Amino Acid-Polyamine-Organocation (APC)): L-Proline [cytosol] + L-Valine [extracellular] = L-Valine [cytosol] + L-Proline [extracellular]
- VMH r1649: L-proline [extracellular] + L-valine [cytosol] => L-proline [cytosol] + L-valine [extracellular]
